TLN1: innate immunity interactions
Curated in InnateDB. Organism: Homo sapiens.

TLN1 forms a complex with ITGA2::ITGB3 (complex assembly; ITGA2 DNA). pull down, PMID 18840708
TLN1 physically associates with ITGB5 (physical association). anti bait coimmunoprecipitation, smooth muscle cell, aorta smooth muscle cell line, PMID 22025551